Left side:
- 1,3-dinitroglycerol: CHEBI:18921; formula C3H6N2O7, charge 0; SMILES O=[N+]([O-])OCC(O)CO[N+](=O)[O-]
- NADPH [NADPH(4−)]: CHEBI:57783; formula C21H26N7O17P3, charge -4; SMILES NC(=O)C1=CN([C@@H]2O[C@H](COP(=O)([O-])OP(=O)([O-])OC[C@H]3O[C@@H](n4cnc5c(N)ncnc54)[C@H](OP(=O)([O-])[O-])[C@@H]3O)[C@@H](O)[C@H]2O)C=CC1
Right side:
- 1-nitroglycerol [1-mononitroglycerol]: CHEBI:19070; formula C3H7NO5, charge 0; SMILES O=[N+]([O-])OCC(O)CO
- nitrite: CHEBI:16301; formula NO2, charge -1; SMILES O=N[O-]
- NADP(+) [NADP(3−)]: CHEBI:58349; formula C21H25N7O17P3, charge -3; SMILES NC(=O)c1ccc[n+]([C@@H]2O[C@H](COP(=O)([O-])OP(=O)([O-])OC[C@H]3O[C@@H](n4cnc5c(N)ncnc54)[C@H](OP(=O)([O-])[O-])[C@@H]3O)[C@@H](O)[C@H]2O)c1
Reaction SMILES (left to right): O=[N+]([O-])OCC(O)CO[N+](=O)[O-].NC(=O)C1=CN([C@@H]2O[C@H](COP(=O)([O-])OP(=O)([O-])OC[C@H]3O[C@@H](N4C=NC5=C4N=CN=C5N)[C@H](OP(=O)([O-])[O-])[C@@H]3O)[C@@H](O)[C@H]2O)C=CC1>>O=[N+]([O-])OCC(O)CO.O=N[O-].NC(=O)C1=CC=C[N+]([C@@H]2O[C@H](COP(=O)([O-])OP(=O)([O-])OC[C@H]3O[C@@H](N4C=NC5=C4N=CN=C5N)[C@H](OP(=O)([O-])[O-])[C@@H]3O)[C@@H](O)[C@H]2O)=C1
Status: approved, chemically balanced.

Literature: PMID:9371434

These participants make up RHEA:80147: 1,3-dinitroglycerol + NADPH = 1-nitroglycerol + nitrite + NADP(+)
Cross-references: MetaCyc R202-RXN
